ModelSEED biochemistry: compounds

Etidronic acid (cpd04869): formula C2H6O7P2, charge -2, mass 202.0; SMILES CC(O)(P(=O)([O-])O)P(=O)([O-])O; InChIKey DBVJJBKOTRCVKF-UHFFFAOYSA-L; synonyms 1-Hydroxyethylidene-1,1-diphosphonic acid; Ethane-1-hydroxy-1,1-bisphosphonate; KEGG C07736
Disopyramide phosphate (cpd04870): formula C21H31N3O5P, charge -1, mass 437.0; SMILES CC(C)[NH+](CCC(C(N)=O)(c1ccccc1)c1ccccn1)C(C)C.O=P([O-])([O-])O; InChIKey CGDDQFMPGMYYQP-UHFFFAOYSA-M; KEGG C07740
Moricizine (cpd04871): formula C22H25N3O4S, charge 0, mass 427.0; SMILES CCOC(=O)Nc1ccc2c(c1)N(C(=O)CCN1CCOCC1)c1ccccc1S2; InChIKey FUBVWMNBEHXPSU-UHFFFAOYSA-N; KEGG C07743
Quinidine sulfate (cpd04872): formula C40H50N4O8S, charge 0, mass 746.0; synonyms Quinidine sulfate anhydrous
Tolterodine (cpd04873): formula C22H32NO, charge 1, mass 326.0; SMILES Cc1ccc(O)c([C@H](CC[NH+](C(C)C)C(C)C)c2ccccc2)c1; InChIKey OOGJQPCLVADCPB-HXUWFJFHSA-O; KEGG C07750
Dofetilide (cpd04874): formula C19H28N3O5S2, charge 1, mass 442.0; SMILES C[NH+](CCOc1ccc(NS(C)(=O)=O)cc1)CCc1ccc(NS(C)(=O)=O)cc1; InChIKey IXTMWRCNAAVVAI-UHFFFAOYSA-O; KEGG C07751
Alendronate (cpd04875): formula C4H12NO7P2, charge -1, mass 246.0; SMILES [NH3+]CCCC(O)(P(=O)([O-])O)P(=O)([O-])O; InChIKey OGSPWJRAVKPPFI-UHFFFAOYSA-M; synonyms (4-Amino-1-hydroxybutylidene)bisphosphonic acid; (4-amino-1-hydroxy-1-phosphono-butyl)phosphonic acid; Alendronic acid; Arendal; KEGG C07752; MetaCyc ALENDRONATE
Ibutilide (cpd04876): formula C20H37N2O3S, charge 1, mass 385.0; SMILES CCCCCCC[NH+](CC)CCCC(O)c1ccc(NS(C)(=O)=O)cc1; InChIKey ALOBUEHUHMBRLE-UHFFFAOYSA-O; KEGG C07753
Magnesium chloride (cpd04877): formula Cl2Mg, charge 0, mass 94.0; SMILES [Cl-]~[Mg+2]~[Cl-]; InChIKey TWRXJAOTZQYOKJ-UHFFFAOYSA-L; synonyms Magnesium chloride anhydrous; MgCl2; magnesium dichloride; KEGG C07755; MetaCyc MGCL2
7-ACA (cpd04878): formula C10H11N2O5S, charge -1, mass 271.0; SMILES CC(=O)OCC1=C(C(=O)[O-])N2C(=O)[C@@H](N)[C@H]2SC1; InChIKey HSHGZXNAXBPPDL-HZGVNTEJSA-M; synonyms (6R)-3-(acetoxymethyl)-7-ammonio-8-oxo-5-thia-1-azabicyclo[4.2.0]oct-2-ene-2-carboxylate; (7R)-7 aminocephalosporanate; (7R)-7-Aminocephalosporanate; (7R)-7-aminocephalosporanate; 7-Aminocephalosporanic acid; 7-Aminocephalosporinic acid; KEGG C07756; MetaCyc CPD-7271; ChEBI 58501; reaction: H2O + 7-Glutarylaminocephalosporanate <=> H+ + Glutarate + 7-ACA (rxn05112)
Bendroflumethiazide (cpd04879): formula C15H14F3N3O4S2, charge 0, mass 421.0; SMILES NS(=O)(=O)c1cc2c(cc1C(F)(F)F)NC(Cc1ccccc1)NS2(=O)=O; InChIKey HDWIHXWEUNVBIY-UHFFFAOYSA-N; KEGG C07758
Benzthiazide (cpd04880): formula C15H14ClN3O4S3, charge 0, mass 431.0; SMILES NS(=O)(=O)c1cc2c(cc1Cl)N=C(CSCc1ccccc1)NS2(=O)=O; InChIKey NDTSRXAMMQDVSW-UHFFFAOYSA-N; KEGG C07759
Brinzolamide (cpd04881): formula C12H22N3O5S3, charge 1, mass 384.0; SMILES CC[NH2+][C@H]1CN(CCCOC)S(=O)(=O)c2sc(S(N)(=O)=O)cc21; InChIKey HCRKCZRJWPKOAR-JTQLQIEISA-O; KEGG C07760
Hydroflumethiazide (cpd04883): formula C8H8F3N3O4S2, charge 0, mass 331.0; SMILES NS(=O)(=O)c1cc2c(cc1C(F)(F)F)NCNS2(=O)=O; InChIKey DMDGGSIALPNSEE-UHFFFAOYSA-N; KEGG C07763
Methazolamide (cpd04884): formula C5H8N4O3S2, charge 0, mass 236.0; SMILES CC(=O)/N=c1/sc(S(N)(=O)=O)nn1C; InChIKey FLOSMHQXBMRNHR-QPJJXVBHSA-N; KEGG C07764
Methyclothiazide (cpd04885): formula C9H11Cl2N3O4S2, charge 0, mass 359.0; SMILES CN1C(CCl)Nc2cc(Cl)c(S(N)(=O)=O)cc2S1(=O)=O; InChIKey CESYKOGBSMNBPD-UHFFFAOYSA-N; KEGG C07765
Polythiazide (cpd04886): formula C11H13ClF3N3O4S3, charge 0, mass 439.0; SMILES CN1C(CSCC(F)(F)F)Nc2cc(Cl)c(S(N)(=O)=O)cc2S1(=O)=O; InChIKey CYLWJCABXYDINA-UHFFFAOYSA-N; KEGG C07766
Trichlormethiazide (cpd04887): formula C8H8Cl3N3O4S2, charge 0, mass 379.0; SMILES NS(=O)(=O)c1cc2c(cc1Cl)NC(C(Cl)Cl)NS2(=O)=O; InChIKey LMJSLTNSBFUCMU-UHFFFAOYSA-N; KEGG C07767
Azelastine (cpd04888): formula C22H25ClN3O, charge 1, mass 381.0; SMILES C[NH+]1CCCC(n2nc(Cc3ccc(Cl)cc3)c3ccccc3c2=O)CC1; InChIKey MBUVEWMHONZEQD-UHFFFAOYSA-O; KEGG C07768
Sulbactam (cpd04889): formula C8H10NO5S, charge -1, mass 232.0; SMILES CC1(C)[C@H](C(=O)[O-])N2C(=O)C[C@H]2S1(=O)=O; InChIKey FKENQMMABCRJMK-RITPCOANSA-M; KEGG C07770
Tazobactam (cpd04890): formula C10H11N4O5S, charge -1, mass 299.0; SMILES C[C@]1(Cn2ccnn2)[C@H](C(=O)[O-])N2C(=O)C[C@H]2S1(=O)=O; InChIKey LPQZKKCYTLCDGQ-WEDXCCLWSA-M; KEGG C07771
Ambenonium (cpd04891): formula C28H42Cl2N4O2, charge 2, mass 536.0; SMILES CC[N+](CC)(CCNC(=O)C(=O)NCC[N+](CC)(CC)Cc1ccccc1Cl)Cc1ccccc1Cl; InChIKey OMHBPUNFVFNHJK-UHFFFAOYSA-P; KEGG C07773
Azatadine (cpd04892): formula C20H23N2, charge 1, mass 290.0; SMILES C[NH+]1CCC(=C2c3ccccc3CCc3cccnc32)CC1; InChIKey SEBMTIQKRHYNIT-UHFFFAOYSA-O; KEGG C07774
Buclizine (cpd04893): formula C28H34ClN2, charge 1, mass 432.0; SMILES CC(C)(C)c1ccc(C[NH+]2CCN(C(c3ccccc3)c3ccc(Cl)cc3)CC2)cc1; InChIKey MOYGZHXDRJNJEP-UHFFFAOYSA-O; KEGG C07777
Cetirizine (cpd04894): formula C21H25ClN2O3, charge 0, mass 387.0; SMILES O=C([O-])COCC[NH+]1CCN(C(c2ccccc2)c2ccc(Cl)cc2)CC1; InChIKey ZKLPARSLTMPFCP-UHFFFAOYSA-N; KEGG C07778
Emedastine (cpd04895): formula C17H27N4O, charge 1, mass 302.0; SMILES CCOCCn1c(N2CCC[NH+](C)CC2)nc2ccccc21; InChIKey KBUZBQVCBVDWKX-UHFFFAOYSA-O; KEGG C07785
Olopatadine (cpd04896): formula C21H23NO3, charge 0, mass 337.0; SMILES C[NH+](C)CC/C=C1/c2ccccc2COc2ccc(CC(=O)[O-])cc21; InChIKey JBIMVDZLSHOPLA-LSCVHKIXSA-N; KEGG C07789
Phenindamine (cpd04897): formula C19H20N, charge 1, mass 261.0; SMILES C[NH+]1CCC2=C(C1)C(c1ccccc1)c1ccccc12; InChIKey ISFHAYSTHMVOJR-UHFFFAOYSA-O; KEGG C07790
Naratriptan (cpd04898): formula C17H26N3O2S, charge 1, mass 336.0; SMILES CNS(=O)(=O)CCc1ccc2[nH]cc(C3CC[NH+](C)CC3)c2c1; InChIKey AMKVXSZCKVJAGH-UHFFFAOYSA-O; KEGG C07792
Dihydroergotamine (cpd04899): formula C33H38N5O5, charge 1, mass 583.0; SMILES C[NH+]1C[C@H](C(=O)N[C@]2(C)O[C@@]3(O)[C@@H]4CCCN4C(=O)[C@H](Cc4ccccc4)N3C2=O)C[C@@H]2c3cccc4[nH]cc(c34)C[C@H]21; InChIKey LUZRJRNZXALNLM-JGRZULCMSA-O; KEGG C07798; MetaCyc CPD-14462
Formoterol (cpd04900): formula C19H25N2O4, charge 1, mass 345.0; SMILES COc1ccc(CC(C)[NH2+]CC(O)c2ccc(O)c(NC=O)c2)cc1; InChIKey BPZSYCZIITTYBL-UHFFFAOYSA-O; KEGG C07805
Pirbuterol (cpd04901): formula C12H21N2O3, charge 1, mass 241.0; SMILES CC(C)(C)[NH2+]CC(O)c1ccc(O)c(CO)n1; InChIKey VQDBNKDJNJQRDG-UHFFFAOYSA-O; KEGG C07807
Flavoxate (cpd04902): formula C24H26NO4, charge 1, mass 391.0; SMILES Cc1c(-c2ccccc2)oc2c(C(=O)OCC[NH+]3CCCCC3)cccc2c1=O; InChIKey SPIUTQOUKAMGCX-UHFFFAOYSA-O; KEGG C07809
Hexocyclium (cpd04903): formula C20H33N2O, charge 1, mass 317.0; SMILES C[N+]1(C)CCN(CC(O)(c2ccccc2)C2CCCCC2)CC1; InChIKey ZRYHPQCHHOKSMD-UHFFFAOYSA-N; KEGG C07811
Beclometasone dipropionate (cpd04904): formula C28H37ClO7, charge 0, mass 520.0; SMILES CCC(=O)OCC(=O)[C@@]1(OC(=O)CC)[C@@H](C)C[C@H]2[C@@H]3CC=C4CC(=O)C=C[C@]4(C)[C@@]3(Cl)[C@@H](O)C[C@@]21C; InChIKey IBIIDGIPJPTFBZ-XYWKZLDCSA-N; synonyms Beclomethasone dipropionate; KEGG C07813
Homatropine (cpd04905): formula C16H22NO3, charge 1, mass 275.0; SMILES C[NH+]1[C@@H]2CC[C@H]1C[C@@H](OC(=O)C(O)c1ccccc1)C2; InChIKey ZTVIKZXZYLEVOL-MCOXGKPRSA-O; KEGG C07814
Fluticasone (cpd04906): formula C22H27F3O4S, charge 0, mass 426.0; SMILES C[C@@H]1C[C@H]2[C@@H]3C[C@H](F)C4=CC(=O)C=C[C@]4(C)[C@@]3(F)[C@@H](O)C[C@]2(C)[C@@]1(O)C(=O)SCF; InChIKey MGNNYOODZCAHBA-GQKYHHCASA-N; KEGG C07815
Mometasone (cpd04907): formula C22H28Cl2O4, charge 0, mass 426.0; SMILES C[C@@H]1C[C@H]2[C@@H]3CC=C4CC(=O)C=C[C@]4(C)[C@@]3(Cl)[C@@H](O)C[C@]2(C)[C@@]1(O)C(=O)CCl; InChIKey ADDZRWYKTHEDLJ-CXSFZGCWSA-N; KEGG C07816
Mometasone furoate (cpd04908): formula C27H30Cl2O6, charge 0, mass 520.0; SMILES C[C@@H]1C[C@H]2[C@@H]3CC=C4CC(=O)C=C[C@]4(C)[C@@]3(Cl)[C@@H](O)C[C@]2(C)[C@@]1(OC(=O)c1ccco1)C(=O)CCl; InChIKey DQTQVEGUWIUSSO-ZULDAHANSA-N; KEGG C07817
Mepenzolate (cpd04909): formula C21H26NO3, charge 1, mass 340.0; SMILES C[N+]1(C)CCCC(OC(=O)C(O)(c2ccccc2)c2ccccc2)C1; InChIKey GKNPSSNBBWDAGH-UHFFFAOYSA-N; KEGG C07818
Dyphylline (cpd04910): formula C10H14N4O4, charge 0, mass 254.0; SMILES Cn1c(=O)c2c(ncn2CC(O)CO)n(C)c1=O; InChIKey KSCFJBIXMNOVSH-UHFFFAOYSA-N; synonyms Diprophylline; KEGG C07819
Flumazenil (cpd04911): formula C15H14FN3O3, charge 0, mass 303.0; SMILES CCOC(=O)c1ncn2c1CN(C)C(=O)c1cc(F)ccc1-2; InChIKey OFBIFZUFASYYRE-UHFFFAOYSA-N; KEGG C07825
Aprobarbital (cpd04912): formula C10H14N2O3, charge 0, mass 210.0; SMILES C=CCC1(C(C)C)C(=O)NC(=O)NC1=O; InChIKey UORJNBVJVRLXMQ-UHFFFAOYSA-N; KEGG C07826
Butabarbital (cpd04913): formula C10H16N2O3, charge 0, mass 212.0; SMILES CCC(C)C1(CC)C(=O)NC(=O)NC1=O; InChIKey ZRIHAIZYIMGOAB-UHFFFAOYSA-N; KEGG C07827
Mephobarbital (cpd04914): formula C13H14N2O3, charge 0, mass 246.0; SMILES CCC1(c2ccccc2)C(=O)NC(=O)N(C)C1=O; InChIKey ALARQZQTBTVLJV-UHFFFAOYSA-N; KEGG C07829
Ethinamate (cpd04915): formula C9H13NO2, charge 0, mass 167.0; SMILES C#CC1(OC(N)=O)CCCCC1; InChIKey GXRZIMHKGDIBEW-UHFFFAOYSA-N; KEGG C07832
Ethchlorvynol (cpd04916): formula C7H9ClO, charge 0, mass 144.0; SMILES C#CC(O)(/C=C/Cl)CC; InChIKey ZEHYJZXQEQOSON-AATRIKPKSA-N; KEGG C07833
Paraldehyde (cpd04917): formula C6H12O3, charge 0, mass 132.0; SMILES CC1OC(C)OC(C)O1; InChIKey SQYNKIJPMDEDEG-UHFFFAOYSA-N; KEGG C07834
Fomepizole (cpd04919): formula C4H6N2, charge 0, mass 82.0; SMILES Cc1cn[nH]c1; InChIKey RIKMMFOAQPJVMX-UHFFFAOYSA-N; synonyms 4-Methylpyrazol; 4-Methylpyrazole; 4-methyl-1H-pyrazole; 4-methylpyrazole; Antizol; KEGG C07837; MetaCyc CPD0-1652
Ethotoin (cpd04921): formula C11H12N2O2, charge 0, mass 204.0; SMILES CCn1c(O)c(-c2ccccc2)[nH]c1=O; InChIKey DQTXWWZTPYDJTC-UHFFFAOYSA-N; KEGG C07839
Fosphenytoin (cpd04922): formula C16H13N2O6P, charge -2, mass 361.0; SMILES O=C1NC(c2ccccc2)(c2ccccc2)C(=O)N1COP(=O)([O-])[O-]; InChIKey XWLUWCNOOVRFPX-UHFFFAOYSA-L; KEGG C07840
Levetiracetam (cpd04923): formula C8H14N2O2, charge 0, mass 170.0; SMILES CC[C@@H](C(N)=O)N1CCCC1=O; InChIKey HPHUVLMMVZITSG-LURJTMIESA-N; KEGG C07841
Methohexital (cpd04924): formula C14H18N2O3, charge 0, mass 262.0; SMILES C=CCC1(C(C)C#CCC)C(=O)NC(=O)N(C)C1=O; InChIKey NZXKDOXHBHYTKP-UHFFFAOYSA-N; KEGG C07844
Thiamylal (cpd04925): formula C12H18N2O2S, charge 0, mass 254.0; SMILES C=CCC1(C(C)CCC)C(=O)NC(=S)NC1=O; InChIKey XLOMZPUITCYLMJ-UHFFFAOYSA-N; synonyms 5-Allyl-5-(1-methylbutyl)-2-thiobarbituric acid; KEGG C07846
Methantheline (cpd04926): formula C21H26NO3, charge 1, mass 340.0; SMILES CC[N+](C)(CC)CCOC(=O)C1c2ccccc2Oc2ccccc21; InChIKey GZHFODJQISUKAY-UHFFFAOYSA-N; KEGG C07849
Oxyphencyclimine (cpd04927): formula C20H29N2O3, charge 1, mass 345.0; SMILES CN1CCC[NH+]=C1COC(=O)C(O)(c1ccccc1)C1CCCCC1; InChIKey DUDKAZCAISNGQN-UHFFFAOYSA-O; KEGG C07851
Propiverine (cpd04928): formula C23H30NO3, charge 1, mass 367.0; SMILES CCCOC(C(=O)OC1CC[NH+](C)CC1)(c1ccccc1)c1ccccc1; InChIKey QPCVHQBVMYCJOM-UHFFFAOYSA-O; KEGG C07852
Clidinium (cpd04929): formula C22H26NO3, charge 1, mass 352.0; SMILES C[N+]12CCC(CC1)C(OC(=O)C(O)(c1ccccc1)c1ccccc1)C2; InChIKey HOOSGZJRQIVJSZ-UHFFFAOYSA-N; KEGG C07853
Tridihexethyl (cpd04931): formula C21H36NO, charge 1, mass 318.0; SMILES CC[N+](CC)(CC)CCC(O)(c1ccccc1)C1CCCCC1; InChIKey NPRHVSBSZMAEIN-UHFFFAOYSA-N; KEGG C07861
Tridihexethyl iodide (cpd04932): formula C21H36INO, charge 0, mass 127.0; SMILES CC[N+](CC)(CC)CCC(O)(c1ccccc1)C1CCCCC1.[I-]; InChIKey VFEDLMLHAGASHB-UHFFFAOYSA-M; KEGG C07862
Rabeprazole (cpd04933): formula C18H21N3O3S, charge 0, mass 359.0; SMILES COCCCOc1ccnc(CS(=O)c2nc3ccccc3[nH]2)c1C; InChIKey YREYEVIYCVEVJK-UHFFFAOYSA-N; KEGG C07864
Rabeprazole sodium (cpd04934): formula C18H21N3NaO3S, charge 1, mass 23.0; SMILES COCCCOc1ccnc(CS(=O)c2nc3ccccc3[nH]2)c1C.[Na+]; InChIKey NBTJODGYIZLGAM-UHFFFAOYSA-N; KEGG C07865
Dolasetron (cpd04935): formula C19H20N2O3, charge 0, mass 324.0; SMILES O=C(OC1CC2CC3CC(C1)N2CC3=O)c1c[nH]c2ccccc12; InChIKey UKTAZPQNNNJVKR-UHFFFAOYSA-N; KEGG C07866
Metoclopramide (cpd04936): formula C14H23ClN3O2, charge 1, mass 300.0; SMILES CC[NH+](CC)CCNC(=O)c1cc(Cl)c(N)cc1OC; InChIKey TTWJBBZEZQICBI-UHFFFAOYSA-O; KEGG C07868